Regulator: NFKB (part 6 of 7)
Species: Homo sapiens
Database: CollecTRI2
Regulator class: DNA-binding transcription factor
Content: signed links from curated resources and from text mining of abstracts (ExTRI2); counts in brackets are statements of an increase or a decrease

Activated targets, continued:
- NFKBIE: ExTRI2 (3 up, 0 down); PMID 15722553, 16735576, 24798100, 9405619
- LIN28A: ExTRI2 (5 up, 0 down); PMID 24499937, 29254143, 26108226, 19878981, 25339690
- FOXF2: ExTRI2; PMID 12221085
- RAB10: ExTRI2; PMID 37313303
- STAR: ExTRI2 (2 up, 0 down); PMID 33130150, 31992765
- LCP2 (lymphocyte cytosolic protein 2): ExTRI2; PMID 10574981
- HSPA5: ExTRI2 (4 up, 3 down); PMID 30315526, 30968152, 30770792, 37858840, 19736567, 35151644, 34971586, 29849883
- TNFRSF14 (TNF receptor superfamily member 14): ExTRI2 (2 up, 1 down); PMID 30696620, 22948392, 18778787
- HMGB1: ExTRI2 (32 up, 10 down); PMID 30887719, 33575082, 31288145, 21617575, 29323707, 25548221, 24447680, 34704526 and 32 more
- CX3CL1: ExTRI2, CytReg, GEREDB (41 up, 1 down); PMID 18436581, 25040843, 18230685, 25494456, 12631113, 23026294, 15111313, 14514721 and 23 more
- SEMA4A: ExTRI2 (2 up, 0 down); PMID 26303122, 30685700
- GRM2: ExTRI2 (4 up, 0 down); PMID 16764720, 23670591
- EPHB2: ExTRI2 (2 up, 0 down); PMID 24277482, 26492598, 24503541
- IL31: ExTRI2, CytReg (4 up, 1 down); PMID 25595785, 24943220, 32197229, 30423602, 30987029
- CITED2: ExTRI2; PMID 21098220
- AKT1: ExTRI2, TRRUST, TFactS, DoRothEA_A (38 up, 10 down); PMID 18031796, 33028811, 17537803, 27415427, 33648290, 23205493, 34007158, 26453509 and 50 more
- UPP1: ExTRI2, TRRUST (7 up, 0 down); PMID 20544543, 16397116
- CDKN2B-AS1: ExTRI2; PMID 31691869, 31639408, 33979709, 34658787, 33093650, 36463340
- FLOT2: ExTRI2 (2 up, 0 down); PMID 32143670, 26206082
- SLC39A8: ExTRI2 (8 up, 0 down); PMID 22345571, 23403290, 34822840, 36328539, 28056086, 21462110
- CHI3L1: ExTRI2 (7 up, 2 down); PMID 31837465, 18708058, 30098604, 25681350, 23226395, 16234240, 34988158
- MYLK: ExTRI2, GEREDB, NTNU Curated (17 up, 0 down); PMID 18363837, 16474009, 31688605, 21135124, 26287999, 33826658, 16835238, 27983476 and 2 more
- GRIN1: ExTRI2, TRRUST (3 up, 0 down); PMID 15950782, 14970236
- RHOA: ExTRI2 (9 up, 0 down); PMID 19602845, 20006706, 29377108, 30848088, 16402387, 29091886, 20410611, 29390073
- GBP1: ExTRI2, GEREDB, NTNU Curated (4 up, 0 down); PMID 14741045, 28592529
- CD59: ExTRI2 (5 up, 0 down); PMID 24338025, 34956875, 26204229
- TRAF3IP2: ExTRI2; PMID 12706892, 15851657
- MAP1LC3B: ExTRI2; PMID 27073433
- FN1: ExTRI2, TRRUST, TFactS, GEREDB, DoRothEA_A (66 up, 9 down); PMID 10649441, 10867646, 22223884, 12372417, 20378855, 24222127, 11027516, 17065349 and 46 more
- IFIH1: ExTRI2 (2 up, 0 down); PMID 30341420, 35891444
- GH1: ExTRI2 (2 up, 0 down); PMID 8515075, 8482532, 1732723, 8496601
- RELA: ExTRI2 (51 up, 11 down); PMID 29044882, 27353028, 20651843, 21503108, 21540330, 30315268, 34764323, 24364112 and 88 more
- SOX2: ExTRI2 (5 up, 0 down); PMID 32739873, 36184801, 34755264, 33576874, 28339079, 30606669
- S100A16: ExTRI2; PMID 33921267
- UBE2H: ExTRI2, TFactS (2 up, 0 down); PMID 12773487
- SGK1: ExTRI2, NTNU Curated; PMID 18586672, 25200670, 15695387
- POU2AF1 (POU class 2 homeobox associating factor 1): ExTRI2 (3 up, 0 down); PMID 26361887, 23293002
- NEDD4: ExTRI2 (3 up, 0 down); PMID 31690112, 16928772, 28128446
- PON1: ExTRI2 (7 up, 0 down); PMID 23791833, 22419429
- F2: ExTRI2; PMID 15555528
- JUNB: ExTRI2, TRRUST, DoRothEA_A (11 up, 0 down); PMID 17018379, 30425986, 15047827, 14641910, 22252121, 11904151, 23921639, 15226448 and 6 more
- RNF31: ExTRI2 (2 up, 0 down); PMID 32123171, 20614026, 24634492
- MIR640: ExTRI2; PMID 31343104
- NGFR: ExTRI2 (12 up, 0 down); PMID 26622576, 19570027, 27462428, 34755264, 18006062, 12221085, 27437725, 36273237
- ELF3: ExTRI2, TRRUST, TFactS, DoRothEA_A (12 up, 0 down); PMID 12746898, 29550824, 11036073, 35792833, 18475289, 23687337, 10049594
- CD44: ExTRI2 (23 up, 1 down); PMID 23226410, 25184276, 26918621, 25094049, 18600306, 36982699, 26987843, 10429136 and 19 more
- ATF5: ExTRI2 (2 up, 0 down); PMID 36621538, 18832568
- OLFM4: ExTRI2, TRRUST, NTNU Curated (4 up, 1 down); PMID 18764868, 19908244, 20534456, 32996122, 29740203, 25400027, 33490652
- IL36G: ExTRI2 (3 up, 0 down); PMID 36040155, 33491092, 37545106
- ICOS: ExTRI2; PMID 21768353, 20224552, 20520640

Repressed targets (527):
- A4GALT: ExTRI2 (1 up, 1 down); PMID 16100442
- AANAT: ExTRI2 (3 up, 1 down); PMID 23284853, 31356684, 26887983
- ABCA1: ExTRI2, TRRUST (11 up, 16 down); PMID 17135302, 16492740, 24953492, 26922321, 22498566, 29653102, 20103810, 31635197 and 14 more
- ABCB11: ExTRI2; PMID 29643332, 37173326
- ABCC5: ExTRI2; PMID 22942241
- ABCE1: ExTRI2; PMID 30455394
- ABCG1 (ATP binding cassette subfamily G member 1): ExTRI2 (1 up, 3 down); PMID 18583231, 28801370
- ABCG5: ExTRI2; PMID 34310734
- ACAN (aggrecan): ExTRI2 (1 up, 4 down); PMID 25494317, 33531032, 30367520, 26438479, 37343369, 35109750
- ACE: ExTRI2 (4 up, 1 down); PMID 26699146, 33490164
- ACSL4: ExTRI2 (1 up, 1 down); PMID 38056575, 38034017
- ADAMTS18: ExTRI2; PMID 33997938, 28503860
- ADRA1A: ExTRI2 (0 up, 2 down); PMID 18028103
- AFP: ExTRI2 (3 up, 1 down); PMID 28970114, 36591565, 15466196, 26515460
- ALB: ExTRI2; PMID 27546535
- ALOX12 (arachidonate 12-lipoxygenase, 12S type): ExTRI2, TFactS (1 up, 1 down); PMID 7729529, 33658823
- ALPI: ExTRI2 (1 up, 1 down); PMID 10454539, 18780829, 12874830
- ANK3: ExTRI2 (0 up, 2 down); PMID 28181483
- ANKH: ExTRI2 (0 up, 4 down); PMID 22437419
- ANKRD1: ExTRI2 (2 up, 1 down); PMID 22085644, 15805281
- AOC3: ExTRI2; PMID 35174543
- APAF1: ExTRI2 (0 up, 2 down); PMID 26183023, 24143232
- APBA2: ExTRI2; PMID 10777610
- APBB1: ExTRI2; PMID 12653567
- APH1A: ExTRI2; PMID 22654105
- APLNR: ExTRI2; PMID 32015687
- APOA1: ExTRI2 (4 up, 13 down); PMID 30012475, 12882972, 19041816, 31842455, 32820707, 32708494, 34903152, 29442267 and 2 more
- APOE: ExTRI2, NTNU Curated (1 up, 8 down); PMID 18467438, 26981206, 15893602, 32203807, 25899745, 17553793, 15181251, 18678613
- AQP11: ExTRI2; PMID 27763558
- AQP2: ExTRI2, NTNU Curated (3 up, 4 down); PMID 18703515, 19828675, 19244407, 27980322, 30009821, 24466344
- AQP3: ExTRI2 (3 up, 3 down); PMID 29038361, 32774435, 29129744, 27763558, 19619514
- AQP5: ExTRI2 (4 up, 16 down); PMID 11279049, 31811204, 29083535, 25847253, 29104484, 20522648, 26537593, 25878490 and 7 more
- AQP7: ExTRI2; PMID 27763558
- ARRB1: ExTRI2 (3 up, 2 down); PMID 29485902
- ARRB2: ExTRI2; PMID 34194560
- ASS1: ExTRI2 (1 up, 2 down); PMID 17496212, 15820746, 26731042
- ATP2A2: ExTRI2 (0 up, 2 down); PMID 33589793, 25008120
- AVPR2: ExTRI2; PMID 19828675
- BAG2: ExTRI2 (0 up, 2 down); PMID 25985852
- BAMBI: ExTRI2 (1 up, 5 down); PMID 17952090, 24448807, 35101388, 38099498, 29424488
- BANF1 (barrier to autointegration nuclear assembly factor 1): ExTRI2; PMID 37855526
- BCL2L11 (BCL2 like 11): ExTRI2, TRRUST, NTNU Curated (4 up, 9 down); PMID 18223231, 23874387, 29565269, 26768725, 20067466, 23043547, 30353128, 20705940 and 4 more
- BCL6: ExTRI2 (1 up, 1 down); PMID 17785208, 17785200, 25244079, 34910106, 25280001
- BGLAP: ExTRI2 (2 up, 5 down); PMID 26179215, 34358809, 27401008, 22738794, 29753717, 22441665
- BHMT: ExTRI2, TRRUST (0 up, 4 down); PMID 16953798
- BLNK: ExTRI2; PMID 18245482, 29144032
- BLVRA (biliverdin reductase A): NTNU Curated; PMID 20410444
- BMAL1: ExTRI2 (0 up, 2 down); PMID 34481895, 32078488
- BMP4: ExTRI2, GOA, SIGNOR (7 up, 10 down); PMID 17350185, 22595769, 22441665, 12579020, 17213286, 27144394, 29434762, 18942118 and 1 more
- BMPER: ExTRI2; PMID 21900199
- BMPR2 (bone morphogenetic protein receptor type 2): ExTRI2 (0 up, 2 down); PMID 33106824, 28755990
- BNIP3: ExTRI2, TFactS, NTNU Curated, DoRothEA_A (2 up, 28 down); PMID 19088195, 17082476, 23395931, 33388412, 16344406, 21293853, 31566215, 27886395 and 4 more
- BRMS1: ExTRI2, NTNU Curated; PMID 21765477, 15867352
- CA9: ExTRI2 (2 up, 4 down); PMID 27431580, 29248440, 17912235, 34034094, 36707625, 28929255
- CACNA1C: ExTRI2 (0 up, 2 down); PMID 33911193, 33589793
- CAPNS1: ExTRI2 (4 up, 1 down); PMID 20419804, 22355367, 34118141
- CARD9: ExTRI2; PMID 34769321
- CASP7 (caspase 7): ExTRI2; PMID 22340043
- CAV2: ExTRI2; PMID 30707892
- CAV3: ExTRI2; PMID 30707892
- CBL: ExTRI2 (1 up, 1 down); PMID 36961449, 20011623
- CBLB: ExTRI2 (1 up, 7 down); PMID 25762784, 29972257, 36961449
- CCNG1: ExTRI2; PMID 32114412
- CD27: ExTRI2; PMID 35021606, 19723087
- CD276: ExTRI2 (1 up, 1 down); PMID 18547648, 33492448
- CD4: ExTRI2, GEREDB (0 up, 3 down); PMID 19060899, 21666058
- CD7: ExTRI2 (2 up, 1 down); PMID 18355446, 19937140
- CD70: ExTRI2; PMID 34117815
- CD82: ExTRI2 (3 up, 4 down); PMID 34503110, 21454613, 11212267, 11279141, 12150997, 16260083
- CD99: ExTRI2, NTNU Curated (1 up, 8 down); PMID 22083306, 11369656, 12774919
- CDH1: ExTRI2, TRRUST (10 up, 54 down); PMID 20683022, 27855404, 16862183, 36852808, 23670240, 32000730, 35014673, 24115825 and 49 more
- CDK5R1: ExTRI2 (1 up, 1 down); PMID 19049962
- CDK5RAP3: ExTRI2 (0 up, 2 down); PMID 31829413
- CDKN1B: ExTRI2 (3 up, 5 down); PMID 19038492, 22856547, 15100294, 26056802, 19447221, 30726934, 36155410, 18566599
- CDKN2A (cyclin dependent kinase inhibitor 2A): ExTRI2, NTNU Curated (2 up, 2 down); PMID 17546045, 24213573, 24025864, 20887552, 36283853, 27110300
- CDKN2B: ExTRI2 (1 up, 1 down); PMID 21790895, 25015109
- CES1: ExTRI2 (1 up, 1 down); PMID 34217990, 33878036, 35252551
- CES2 (carboxylesterase 2): ExTRI2; PMID 21237253
- CETP: ExTRI2 (1 up, 1 down); PMID 22056562
- CFH: ExTRI2 (0 up, 3 down); PMID 19540598, 18801740, 22302353, 25805734
- CHRNA7: NTNU Curated; PMID 20926142
- CIDEA: ExTRI2; PMID 27551468, 18607384
- CIRBP: ExTRI2; PMID 28955803
- CLDN5: ExTRI2, NTNU Curated (1 up, 8 down); PMID 22138107, 22310643, 25816133, 27504984, 15815581, 23505411
- CLEC10A: ExTRI2 (1 up, 1 down); PMID 17342418, 22593154
- CLEC2D: ExTRI2; PMID 36300111
- CLEC7A: ExTRI2; PMID 28674449
- CLOCK: ExTRI2 (0 up, 4 down); PMID 34807912, 30366905, 30382078
- COL17A1 (collagen type XVII alpha 1 chain): ExTRI2; PMID 28351660
- COL1A1: ExTRI2, TRRUST, TFactS, GEREDB, DoRothEA_A (0 up, 13 down); PMID 11277268, 10541434, 22139845, 22673730, 26655640, 31797546, 30972168
- COL2A1: ExTRI2, TRRUST, TFactS, DoRothEA_A (2 up, 5 down); PMID 19022820, 16409866, 23618358, 18044710
- COMMD1: ExTRI2; PMID 25520503
- COMT: ExTRI2, SIGNOR (0 up, 7 down); PMID 19291302, 26187567
- CPNE1: ExTRI2; PMID 34977878
- CRIP2: ExTRI2 (1 up, 1 down); PMID 21540330, 26934316
- CRMP1: ExTRI2, HTRI, TRRUST, DoRothEA_A; PMID 18782567, 36317060
- CSN2: ExTRI2, GEREDB, NTNU Curated (1 up, 4 down); PMID 14976147, 10834938, 12596040, 10959420, 15016959
- CSNK1A1: ExTRI2; PMID 33145778
- CSNK2A2 (casein kinase 2 alpha 2): ExTRI2, TFactS (1 up, 1 down); PMID 10849443, 19027835
- CST7: ExTRI2; PMID 11279141
- CTCF: ExTRI2, TRRUST, SIGNOR, DoRothEA_A (2 up, 6 down); PMID 21912613, 24393203, 17583694, 23843455, 20110362
- CUEDC2: ExTRI2; PMID 34257080
- CX3CR1: ExTRI2 (5 up, 7 down); PMID 24862326, 23026294, 22941344, 27084772, 31138231, 32686027, 22815945
- CYLD: ExTRI2 (5 up, 4 down); PMID 15226292, 30269739, 31852310, 24495516, 25907801, 32228251, 27391066, 19046922 and 4 more
- CYP11A1: ExTRI2, TFactS; PMID 24570488
- CYP1A1: ExTRI2, TRRUST (1 up, 6 down); PMID 19928584, 19275551, 20132803, 18078826, 11470802, 34171359, 30980910, 31682781
- CYP1A2: ExTRI2, GEREDB (0 up, 7 down); PMID 19002106, 34031539, 36775544
- CYP21A2: ExTRI2 (0 up, 2 down); PMID 19002106, 24413062
- CYP2A13: ExTRI2 (1 up, 2 down); PMID 36583631, 23884085, 30478833
- CYP2D6: ExTRI2; PMID 37833431
- CYP2E1: ExTRI2, TRRUST, GEREDB (1 up, 2 down); PMID 19928584, 19002106, 19275551, 36997055
- CYP3A4: ExTRI2, HTRI, TRRUST, GEREDB, DoRothEA_A (4 up, 16 down); PMID 16608838, 19002106, 34031539, 36775544, 31280915, 30312753, 30848264, 24739263 and 4 more
- CYP4F11: ExTRI2 (0 up, 5 down); PMID 22011441, 33310663
- CYP4F3: ExTRI2 (0 up, 3 down); PMID 36899906, 35947545, 16841097, 21703360
- CYP7A1: ExTRI2; PMID 33132196
- DAPK1: ExTRI2, NTNU Curated (1 up, 3 down); PMID 22096027, 24217921, 21353277
- DDIT3: ExTRI2, NTNU Curated (2 up, 11 down); PMID 11360202, 17927985, 20424162, 30770792, 17912235, 21667023, 37858840, 12640121 and 3 more
- DEPDC1: ExTRI2; PMID 29963168, 28555424
- DEPTOR: ExTRI2 (0 up, 2 down); PMID 27179948
- DES: ExTRI2 (1 up, 1 down); PMID 31811410, 8417364
- DIO1: ExTRI2 (1 up, 5 down); PMID 25944909, 10930442, 26996367
- DLG4: ExTRI2; PMID 21471377, 32492450
- DMC1: ExTRI2; PMID 30201439
- DNAH8 (dynein axonemal heavy chain 8): ExTRI2 (4 up, 4 down); PMID 18348163, 31393950, 22271589, 31502430, 24819540, 12957788, 27501354
- DOT1L (DOT1 like histone lysine methyltransferase): ExTRI2; PMID 26214134
- DSC1 (desmocollin 1): ExTRI2; PMID 37620794
- DSP: ExTRI2; PMID 16862183
- DSPP: ExTRI2 (2 up, 1 down); PMID 35485233, 24024985
- DUSP4: ExTRI2; PMID 23812841
- DUSP6: ExTRI2; PMID 22178882
- E2F1: ExTRI2, TRRUST (2 up, 3 down); PMID 16725311, 23237561, 26850372, 34125448, 21625432, 17707233, 25628919, 9722600
- ECM1 (extracellular matrix protein 1): ExTRI2 (1 up, 1 down); PMID 36145166
- EEF2K: ExTRI2; PMID 31636182
- EFEMP1: ExTRI2 (3 up, 1 down); PMID 32707048, 25987128, 28414309
- EIF2AK3: ExTRI2 (1 up, 1 down); PMID 25142612, 27863427
- EIF4EBP1: ExTRI2; PMID 29913235, 16928772, 21799944
- ELAVL1: ExTRI2 (3 up, 1 down); PMID 29285201, 37667861, 18824170
- ELN: ExTRI2, NTNU Curated (1 up, 2 down); PMID 12055073, 15814588, 25752195, 8552187
- EPCAM: ExTRI2, TRRUST (1 up, 5 down); PMID 11505407, 36428553, 25893293, 12926061
- EPHB3: ExTRI2; PMID 35582627
- EPO: ExTRI2 (4 up, 7 down); PMID 12482504, 12223449, 16684536, 17998055, 28744650, 23533599, 30108502, 15468961 and 1 more
- ERAL1: ExTRI2; PMID 19584059
- ERBIN: ExTRI2 (1 up, 1 down); PMID 32963622
- ESR1: ExTRI2, GEREDB (3 up, 8 down); PMID 19433448, 25450861, 23829885, 35790443, 19584059, 29753772, 25752574, 17700572 and 3 more
- ESRRA: ExTRI2; PMID 21625432
- ESRRB: ExTRI2; PMID 20978184
- F2R: ExTRI2 (1 up, 1 down); PMID 19723087, 32200667
- F5: ExTRI2; PMID 27546535
- FAF1: ExTRI2, TRRUST (4 up, 2 down); PMID 17046979, 24810049, 28030825, 19223589
- FAS-AS1: ExTRI2; PMID 27067490
- FBLN1: ExTRI2 (1 up, 1 down); PMID 32640908, 23027620
- FBLN5: ExTRI2; PMID 27181406
- FBP1: ExTRI2, TRRUST, TFactS, GOA, DoRothEA_A (2 up, 7 down); PMID 11023824, 19881551, 36900384, 32439898
- FBXW7: ExTRI2; PMID 30783083, 32953795
- FCGR2A: ExTRI2; PMID 35739102
- FCGRT: ExTRI2, HTRI, DoRothEA_A (1 up, 1 down); PMID 17709515, 8289810, 36602596
- FFAR4: ExTRI2; PMID 27881903, 33880584
- FGF10: ExTRI2, NTNU Curated (0 up, 12 down); PMID 23558680, 20861353
- FGF21 (fibroblast growth factor 21): ExTRI2 (3 up, 2 down); PMID 31648561, 29699061, 35293599, 32736697
- FLG: ExTRI2 (2 up, 4 down); PMID 33841016, 28347830, 34691014, 27313009, 33450637
- FLT1: ExTRI2 (1 up, 1 down); PMID 23902770, 29845261
- FNDC3B: ExTRI2; PMID 19472311
- FOSL1: ExTRI2, GEREDB (3 up, 1 down); PMID 15615716, 27286066, 19448637, 20703218
- FOXA2: ExTRI2; PMID 38084145
- FOXD3: ExTRI2 (0 up, 2 down); PMID 19666576, 19901553
- FOXO1: ExTRI2 (1 up, 3 down); PMID 31095939, 22312433, 36929740, 26153519, 26700816
- FOXO3: ExTRI2, TRRUST (1 up, 4 down); PMID 19299143, 37188001, 28115715, 27091996, 16928772, 34455406, 24603988, 36445360 and 2 more
- FOXP1: ExTRI2 (0 up, 2 down); PMID 32386462, 30213873, 25844669
- FPGS: ExTRI2; PMID 32587478
- FPR2: ExTRI2 (1 up, 1 down); PMID 29312335, 35018584
- FXR1: ExTRI2; PMID 30402866
- G6PC1: NTNU Curated (0 up, 2 down); PMID 15167811
- GADD45A: ExTRI2, TFactS, DoRothEA_A (5 up, 6 down); PMID 16283526, 25359525, 11429707, 11150309, 23114628, 20025601, 15721278, 26441517 and 5 more
- GADD45G: ExTRI2, TRRUST, DoRothEA_A (0 up, 2 down); PMID 23681230, 12932304
- GAPDH: ExTRI2; PMID 26059504
- GAS6: ExTRI2; PMID 31903163
- GAST: ExTRI2, NTNU Curated (1 up, 5 down); PMID 24009751, 16081638, 19166966, 10706730
- GBE1: ExTRI2; PMID 32439898
- GCK: ExTRI2; PMID 31095939
- GCLM: ExTRI2 (1 up, 2 down); PMID 20159942, 33565572, 33424997
- GDE1: ExTRI2 (0 up, 4 down); PMID 21081469, 29044221, 29422113
- GDF5: ExTRI2 (3 up, 1 down); PMID 25223801, 28514714
- GDNF (glial cell derived neurotrophic factor): ExTRI2, TRRUST, TFactS, DoRothEA_A (1 up, 3 down); PMID 9729303, 33314792, 11072069, 17982885, 23301037
- GFI1: ExTRI2; PMID 33157351
- GHRL: ExTRI2 (0 up, 4 down); PMID 29694505, 34125448
- GJA1 (gap junction protein alpha 1): ExTRI2 (6 up, 5 down); PMID 22564436, 18297686, 32176265, 20110337, 25342173, 16958087, 24371460, 31110245 and 3 more
- GKN2: ExTRI2, TRRUST (0 up, 2 down); PMID 17595528
- GLUL: ExTRI2; PMID 35344214
- GNPAT: ExTRI2 (0 up, 3 down); PMID 28292831
- GNRH1: ExTRI2 (1 up, 9 down); PMID 32168098, 33165202, 32658125, 25554578, 37118330, 23636330, 24158306
- GNRH2: ExTRI2, TRRUST; PMID 17451432
- GPD1L: ExTRI2; PMID 25341039
- GPR34: ExTRI2; PMID 26851221
- GPR39: ExTRI2; PMID 34743948
- GPRC5A: ExTRI2 (0 up, 5 down); PMID 36413416, 34553078
- GPX1: ExTRI2 (2 up, 4 down); PMID 31032363, 25356106, 26782341, 21544513, 37047782
- GRK5: ExTRI2; PMID 22389501, 30662593, 23485819
- GSDMD: ExTRI2 (1 up, 1 down); PMID 36384204, 36925932
- GSK3B: ExTRI2, TRRUST (1 up, 2 down); PMID 11579131, 22290291, 33648290, 27302922, 29706964, 19779850
- HBE1: ExTRI2 (1 up, 1 down); PMID 11942414, 15483747
- HBZ: ExTRI2; PMID 10205175
- HCK: ExTRI2 (2 up, 1 down); PMID 31935288
- HDAC6: ExTRI2 (1 up, 1 down); PMID 23402884, 25817558
- HDAC9: ExTRI2 (1 up, 1 down); PMID 25661379, 26776669
- HES1: ExTRI2, TRRUST, NTNU Curated (8 up, 5 down); PMID 17876798, 11884528, 20515776, 19914905, 27684192, 28122586, 33314792, 26431276 and 2 more
- HEY1: ExTRI2; PMID 26431276
- HHEX: ExTRI2; PMID 14645512
- HHLA2: ExTRI2; PMID 37210768
- HLF: ExTRI2; PMID 32289442
- HMGCR: ExTRI2 (1 up, 3 down); PMID 26825354, 19095962, 26208883, 34626855
- HNF1A (HNF1 homeobox A): ExTRI2; PMID 26221053, 34658787, 36463340, 33093650
- HNF1B: ExTRI2 (1 up, 1 down); PMID 26030369, 28285191
- HNF4A: ExTRI2, NTNU Curated (2 up, 6 down); PMID 22301786, 26870992, 17950943, 24752868
- HOOK3: ExTRI2; PMID 36974922
- HOXA-AS2 (HOXA cluster antisense RNA 2): ExTRI2; PMID 30658190
- HOXA1: ExTRI2; PMID 31934137
- HOXA9: ExTRI2, TRRUST (0 up, 8 down); PMID 18068911, 28723696, 23448971, 33882503
- HRH4: ExTRI2; PMID 20008488
- HRK: ExTRI2; PMID 23764004
- HSD17B1: ExTRI2, NTNU Curated (1 up, 2 down); PMID 15072545, 31992765
- HSF1: ExTRI2 (1 up, 2 down); PMID 22490544, 9632711, 14502236
- HSP90B2P: ExTRI2; PMID 22490544, 9632711
- HSPA1B: ExTRI2, Pavlidis2021 (6 up, 3 down); PMID 24041570, 21439970, 23340653, 27524398, 32018209, 23836405, 22948204
- IBSP: ExTRI2; PMID 15516323, 29753717
- IDH1: ExTRI2; PMID 28400269, 30488444
- IFNGR1: ExTRI2 (1 up, 1 down); PMID 16426148, 31793076
- IGF1 (insulin like growth factor 1): ExTRI2, NTNU Curated (6 up, 8 down); PMID 18719026, 33886620, 36120949, 21592969, 34663724, 29483920, 21062912
- IGFBP6: ExTRI2 (0 up, 2 down); PMID 18982452
- IL17RD: ExTRI2; PMID 30862497
- IL24: ExTRI2 (2 up, 1 down); PMID 24211183, 29749438
- IL33R (interleukin 33 receptor): ExTRI2; PMID 31812341
- ILK: ExTRI2 (3 up, 1 down); PMID 19334037, 26837762, 26905583, 25398317
- ING4: ExTRI2 (0 up, 2 down); PMID 19775294, 21056991
- INPP5D: ExTRI2 (0 up, 2 down); PMID 19047050, 22509484
- INS: ExTRI2 (0 up, 2 down); PMID 22558381, 26306596, 32771559
- IQGAP1: ExTRI2 (1 up, 2 down); PMID 25684348, 33743313
- IRAK3: ExTRI2 (2 up, 2 down); PMID 22928050, 17558906, 19561104, 28088611
- IRF3: ExTRI2 (1 up, 1 down); PMID 34350857, 17468758
- IRS1: ExTRI2 (1 up, 4 down); PMID 35320949, 26843885, 31060494, 31981662, 28987000
- ITCH: ExTRI2 (1 up, 2 down); PMID 28298321, 23782702, 25815880, 28439030
- ITGA2B: ExTRI2 (1 up, 1 down); PMID 24730061, 21454454
- ITGA6: ExTRI2; PMID 26013602
- IVL: ExTRI2 (1 up, 1 down); PMID 16140218, 23528210
- KCNIP2: ExTRI2 (0 up, 2 down); PMID 33911193, 30760025, 26175853
- KCNMB1: ExTRI2; PMID 24570002
- KCNN3: ExTRI2 (0 up, 2 down); PMID 31415760
- KDM1A: ExTRI2; PMID 33367935
- KDM2A: ExTRI2, TRRUST (1 up, 1 down); PMID 20080798, 22684508
- KISS1: ExTRI2; PMID 26607092
- KL: ExTRI2 (3 up, 16 down); PMID 29131380, 27760772, 21719790, 24386260, 27779100, 30612312, 21389697, 34274652 and 4 more
- KLB: ExTRI2 (0 up, 3 down); PMID 29699061, 26670488, 36373585
- KLF2: ExTRI2 (0 up, 3 down); PMID 15988006, 32079517, 37539239
- KLF5 (KLF transcription factor 5): ExTRI2; PMID 30879099, 16102021
- KRT15: ExTRI2; PMID 15060141
- KRT32: ExTRI2 (0 up, 2 down); PMID 12372765
- LAMP3: ExTRI2; PMID 27697285
- LBH: ExTRI2; PMID 25557837
- LDLR: ExTRI2 (1 up, 4 down); PMID 33760160, 29262615, 31095939, 25142612, 24594319, 32685494
- LILRB1: ExTRI2; PMID 26261179, 30728051
- LINC00526: ExTRI2; PMID 31240814
- LINC01140: ExTRI2; PMID 31748847
- LRP1: ExTRI2 (2 up, 3 down); PMID 27931217, 32400857, 33246059, 24440681
- LRRFIP1: ExTRI2 (1 up, 1 down); PMID 33882503, 19559015
- LTBR: ExTRI2 (2 up, 2 down); PMID 25369740, 31065023, 33194960, 27182285
- LTC4S (leukotriene C4 synthase): ExTRI2, TRRUST (1 up, 4 down); PMID 12574384, 19087874
- LYL1 (LYL1 basic helix-loop-helix family member): ExTRI2; PMID 36119114
- MALT1 (MALT1 paracaspase): ExTRI2 (3 up, 3 down); PMID 33482470, 19772915, 33802402, 19723087, 35309901, 33194960, 28286260
- MAP2K6: ExTRI2; PMID 28941865
- MAP2K7 (mitogen-activated protein kinase kinase 7): ExTRI2 (1 up, 2 down); PMID 14743220, 34236649, 16267788, 29045468
- MAP3K1: ExTRI2 (0 up, 2 down); PMID 19723087, 33194960
- MAPK14: ExTRI2, TFactS (4 up, 4 down); PMID 35790443, 29758494, 23281704, 34934622, 20573801, 28962819, 29399695, 36577158 and 6 more
- MAPK3: ExTRI2 (1 up, 1 down); PMID 29758494, 19135439, 21343351
- MAPK8: ExTRI2 (19 up, 27 down); PMID 16341124, 22899934, 15755895, 12446776, 15026320, 34542891, 17384263, 16483929 and 31 more
- MAPK9: ExTRI2 (0 up, 2 down); PMID 12417721
- MAT1A: ExTRI2; PMID 32080887
- MC1R: ExTRI2; PMID 24701351
- MEF2C: ExTRI2; PMID 29320732
- MEG3: ExTRI2; PMID 28374914, 32057180
- MFGE8 (milk fat globule EGF and factor V/VIII domain containing): ExTRI2; PMID 24645646
- MFN1: ExTRI2 (0 up, 2 down); PMID 31285364
- MGP: ExTRI2 (0 up, 5 down); PMID 22796540, 32979364
- MIR10A (microRNA 10a): ExTRI2 (2 up, 1 down); PMID 20118242, 31353963
- MIR1262: ExTRI2; PMID 37867436
- MIR1275: ExTRI2; PMID 28901460
- MIR1276: ExTRI2 (0 up, 4 down); PMID 32673666, 32225068, 24418602
- MIR1322: ExTRI2; PMID 34632963
- MIR144: ExTRI2; PMID 32492291
- MIR145: ExTRI2; PMID 30876463, 30586667
- MIR181D: ExTRI2 (0 up, 2 down); PMID 35462275
- MIR194-1: ExTRI2 (0 up, 2 down); PMID 32522221
- MIR200C: ExTRI2 (2 up, 1 down); PMID 23824089
- MIR203A: ExTRI2 (0 up, 3 down); PMID 29284791, 22205737, 31265948
- MIR223: ExTRI2 (1 up, 1 down); PMID 28295449, 26552919
- MIR23A: ExTRI2; PMID 22634383, 26540574
- MIR23B: ExTRI2 (0 up, 2 down); PMID 28035060
- MIR26A1: ExTRI2 (1 up, 3 down); PMID 23254997, 26182366, 30756482
- MIR27B: ExTRI2 (1 up, 2 down); PMID 20131257, 29661829, 26244871
- MIR3178: ExTRI2; PMID 27493095
- MIR320A: ExTRI2 (1 up, 1 down); PMID 29062067, 32098696
- MIR34C: ExTRI2 (1 up, 1 down); PMID 32682816, 28130056
- MIR376C: ExTRI2 (1 up, 1 down); PMID 29441940
- MIR448: ExTRI2 (1 up, 2 down); PMID 33108349, 28342869, 20798686
- MIR4488: ExTRI2; PMID 32902737
- MIR488: ExTRI2; PMID 35343383
- MIR503HG: ExTRI2; PMID 35707534
- MIR506: ExTRI2 (0 up, 4 down); PMID 23717581, 28926924, 27065335
- MIR513B: ExTRI2; PMID 29891911
- MIR558: ExTRI2; PMID 23611898
- MIR98: ExTRI2 (0 up, 2 down); PMID 25277211, 26244871
- MIRLET7C: ExTRI2 (1 up, 2 down); PMID 32960786, 24704393
- MIRLET7D: ExTRI2; PMID 34440358
- MIRLET7I (microRNA let-7i): ExTRI2; PMID 17660297
- MITF: ExTRI2 (1 up, 4 down); PMID 28276104, 32673666, 24771846, 26824319
- MME: ExTRI2 (0 up, 3 down); PMID 20947507
- MPL: ExTRI2; PMID 30463008
- MRC1 (mannose receptor C-type 1): ExTRI2 (1 up, 1 down); PMID 36746295, 30084534, 38043934
- MRGPRF: ExTRI2; PMID 22933289
- MSH2: ExTRI2; PMID 27261510
- MUC17: ExTRI2, TRRUST (0 up, 2 down); PMID 16737958, 36778111
- MYH6: ExTRI2; PMID 19620128
- MYO10: ExTRI2; PMID 25749519
- MYOCD: ExTRI2, GOA, NTNU Curated (0 up, 12 down); PMID 18296632, 30024594, 23702880, 25384061, 31838061
- MYOD1: ExTRI2 (4 up, 16 down); PMID 20069545, 11009425, 15374962, 25580985, 21127072, 11847111, 14522944, 34619550 and 8 more
- NAF1: ExTRI2, NTNU Curated; PMID 15722553, 12965196
- NAIP: ExTRI2; PMID 20044205, 24970592
- NCOR1: ExTRI2, TRRUST; PMID 17876798
- NCOR2 (nuclear receptor corepressor 2): ExTRI2, TRRUST; PMID 17876798
- NCSTN: ExTRI2 (0 up, 2 down); PMID 29899688, 22654105
- NDRG1: ExTRI2 (1 up, 1 down); PMID 25200670, 29161883, 37047218
- NKIRAS1: ExTRI2; PMID 34929253
- NKIRAS2: ExTRI2 (1 up, 2 down); PMID 30684592, 30078007, 20351193, 19843862
- NKRF: ExTRI2 (1 up, 1 down); PMID 28322300, 22441735, 34953057, 23808420
- NLK: ExTRI2; PMID 26503628, 36250966
- NME2: ExTRI2 (0 up, 2 down); PMID 25906011
- NOD1: ExTRI2 (3 up, 2 down); PMID 16757890, 19260860, 19723087, 20003503
